Pathway figure: Integration of the AinS-AinR and LuxI-LuxR quorum sensory pathways
Paper: Quorum Sensing “Flips” the Acetate Switch  . Alan J. Wolfe. J Bacteriol. 2008 Sep;190(17):5735-5737. PMC2519541, F2
Automatic matches of the figure's words to Homo sapiens gene names (unchecked): ACE, MED8, C6

Caption: Integration of the AinS-AinR and LuxI-LuxR quorum sensory pathways. Sequential integration of these two pathways allows cells to sense and respond to three distinct population densities. The signal synthase AinS (S) produces a constant supply of C8-HSL (C8, black circle), which freely diffuses in both directions across the cytoplasmic membrane (CM) and the outer membrane (OM). At low cell density (LO), the concentration of C8-HSL remains too low to efficiently bind to its receptor AinR (A), which functions as a kinase to autophosphorylate a conserved histidine residue (H). The phosphoryl group is passed sequentially from this histidine to a conserved aspartyl residue (D) within the C-terminal domain of AinR and then to a conserved histidine (H) in LuxU (U) and finally to a conserved aspartyl residue in the response regulator LuxO (O). Phospho-LuxO then activates transcription of at least one sRNA. In complex with Hfq, the sRNA(s) destabilizes the litR transcript. Because LitR is absent, acs transcription remains low; thus, acetate (ace; red diamond) produced by glycolysis and the Pta-AckA pathway (not shown) begins to accumulate. At medium cell density (MED), the acetate has accumulated to a high concentration. However, C8-HSL has also accumulated to a concentration large enough to efficiently bind to AinR, switching it from a kinase to a phosphatase. The AinR phosphatase activity drains phosphoryl groups from LuxO. In the absence of LuxO and hence the inhibitory sRNA(s), LitR can become translated and, via a currently unknown mechanism, can activate acs transcription. The resultant Acs can begin to assimilate the acetate, converting it to acetyl-CoA. Simultaneously, LitR can directly activate luxR transcription. LuxR possesses a low affinity for C8-HSL; thus, the lux operon becomes weakly activated. The result is low-level luminescence (small yellow star) and low-level expression of luxI, which encodes the signal synthase LuxI (I). LuxI produces 3OC6-HSL (C6; yellow circle) which, like C8-HSL, freely diffuses in both directions across the CM and OM. At high cell density (HI), 3OC6-HSL has attained a large enough concentration to efficiently bind to LuxR. The resultant complex can activate lux transcription efficiently; thus, stronger luminescence ensues (large yellow star). Because Acs has been expressed since the cells were at medium density, the acetate concentration has dramatically diminished.
